acvr2ba (ZFIN:ZDB-GENE-980526-549)
GO-CAM causal activity model. Organism: Danio rerio.

Annotated activities:
- acvr2ba acts causally upstream of or within neural crest cell migration [mutant phenotype: PMID 15977175]
- acvr2ba acts causally upstream of or within cartilage development [mutant phenotype: PMID 15977175]
- acvr2ba acts causally upstream of or within hindbrain development [mutant phenotype: PMID 15977175]
- acvr2ba acts causally upstream of or within skeletal system development [mutant phenotype: PMID 15977175]